Pathway figure: Modular Engineering of Saccharomyces cerevisiae for De Novo Biosynthesis of Genistein
Paper: Modular Engineering of Saccharomyces cerevisiae for De Novo Biosynthesis of Genistein. Yonghui Meng, et al. Microorganisms. 2022 Jul;10(7):1402. PMC9319343, F1

Caption: Schematic illustration of the de novo biosynthetic pathway of genistein in S. cerevisiae. The dashed line indicates the feedback inhibition by tyrosine. The red crosses indicate the deleted genes. XFPK, phosphoketolases; ARO4, DAHP synthase; AROL, shikimate kinase; ARO7, chorismite mutase; PHA2, prephenate dehydrogenase; PDC5, pyruvate decarboxylase; ARO10, phenylpyruvate decarboxylase; TAL, tyrosine ammonia lyase; 4CL, p-coumarate-CoA ligase; CHS, chalcone synthase; CHIL, chalcone isomerase-like protein; CHI, chalcone isomerase; IFS, isoflavone synthase; CPR, cytochrome P450 enzyme reductase; HID, 2-hydroxyisoflavanone dehydratase; G6P, glucose-6-phosphate; F6P, fructose-6-phosphate; PEP, phosphoenolpyruvate; PYR, pyruvate; E4P, erythrose 4-phosphate; DAHP, 3-deoxy-D-arabino-heptulosonate-7-phosphate; SHIK, shikimic acid; S3P, shikimate-3-phosphate; CHA, chorismic acid; PPA, prephenate; HPP, p-hydroxyphenylpyruvate; PPY, phenylpyruvate; PHE, phenylalanine; TYR, tyrosine; PAC, p-hydroxyacetaldehyde; CA, p-coumaric acid.
